Caspases in cell death, inflammation and disease
Caspases in cell death, inflammation and disease. Nina Van Opdenbosch, et al. Immunity. ;50(6):1352-1364. PMC6611727, F3

Schematic representation of the death receptor signalling pathways. Upon ligation of TNF ligand to its receptor (TNFR1), several molecules are required to the cytoplasmic domain of the receptor (TRAF, TRADD, RIPK1 and IAP). The cIAPs recruit the LUBAC complex causing ubiquitination of RIPK1 ultimately leading to the activation of NF-κB and induction of inflammation. Dysregulation of this pathway leads to the formation of complex IIa by recruitment of caspase-8 resulting in the induction of apoptosis. Under the conditions that also the activation of caspase-8 is hampered (complex IIb), RIPK1 will recruit RIPK3 resulting in the phosphorylation of MLKL and the induction of necroptosis. Next to the extrinsic apoptosis pathway, the intrinsic apoptosis pathway is described as the activation of the Bax-Bak-dependent mitochondrial outer membrane permeabilization (MOMP). Consequently, cytochrome C is released from the mitochondria thereby stimulating the activation of caspase-9 and downstream executioners caspases-3 and -7 to initiate apoptosis. Chemotherapy or cytotoxic metabolites enable, through MOMP, activation of a RIPK1-caspase-8-driven NLRP3 activation. Also, ZBP1 is a cytoplasmic sensor for viral RNA of Influenza A virus resulting in the activation of the same RIPK1/caspase-8 pathway. Moreover, caspase-8 by itself can cleave pro-IL-1β. Additionally, caspase-8 and FADD have been found to associate with the NRLP3 inflammasome resulting in the gasdermin D-mediated pyroptotic form of cell death.

Text mining of the figure suggests these Homo sapiens genes: TNF, TRAF2, TRADD, RIPK1, RIPK3, NLRP3, FADD, CASP8, BAX, ZBP1, TAB2, TAB3, MLKL, GSDMD, CASP7, CASP3, CASP9, CASP1
